Metabolomics in aging research: aging markers from organs
Metabolomics in aging research: aging markers from organs. Weicheng Fang, et al. Front Cell Dev Biol. 2023;11:1198794. PMC10313136, F3

Schematic diagram of the nucleotide synthesis pathway and the pathway related to ATP generation. Metabolites with significant changes in their levels in aging organs are indicated in red font (data from ). The rising trend is indicated by the red up arrow, and the decreasing trend is indicated by the green down arrow. The levels of IMP, GDP, and uracil were all relatively increased in aging organs, as well as ROS, while the levels of ATP, fatty acids, and phosphocreatine changed inversely.
